SEC6 (SGD:S000001330)
Organism: Saccharomyces cerevisiae S288C
Type: Gene Ontology causal activity model

Annotated activities:
- SEC6 has SNARE binding [PMID 15835919]
- SEC6 has SNARE binding; input SEC9 [PMID 15835919]
- SEC6 acts in Golgi to plasma membrane transport [PMID 7026045]
- SEC6 acts in negative regulation of SNARE complex assembly [PMID 15835919]
- SEC6 acts in exocytosis [PMID 6996832]
- SEC6 acts in exocyst localization [PMID 19073882]
Other statements:
- SEC6 (located in cellular bud neck) [PMID 26928762]
- SEC6 (located in cellular bud tip) [PMID 19073882]
- SEC6 (located in mating projection tip) [PMID 19053807]
- SEC6 (located in prospore membrane) [PMID 24390141]
- SEC6 (part of exocyst) [PMID 7615633]